Glycine biosynthesis in Mycobacterium tuberculosis (strain ATCC 25618 / H37Rv)

Class: Amino-acid biosynthesis

Sub-pathway: glycine from L-serine
Step 1 of 1: Serine hydroxymethyltransferase 1, gene glyA1 (Rv1093), UniProt P9WGI9, EC 2.1.2.1
  (6R)-5,10-methylene-5,6,7,8-tetrahydrofolate + glycine + H2O = (6S)-5,6,7,8-tetrahydrofolate + L-serine [RHEA:15481] PMID:12913008
  Cofactors: pyridoxal 5'-phosphate
  Location: Cytoplasm
  Evidence for the pathway: by sequence model
Step 1 of 1: Serine hydroxymethyltransferase 2, gene glyA2 (Rv0070c), UniProt P9WGI7, EC 2.1.2.1
  (6R)-5,10-methylene-5,6,7,8-tetrahydrofolate + glycine + H2O = (6S)-5,6,7,8-tetrahydrofolate + L-serine [RHEA:15481] PMID:12913008
  Cofactors: pyridoxal 5'-phosphate
  Location: Cytoplasm
  Function: Catalyzes the reversible interconversion of serine and glycine with tetrahydrofolate (THF) serving as the one-carbon carrier. This reaction serves as the major source of one-carbon groups required for the biosynthesis of purines, thymidylate, methionine, and other important biomolecules. Also exhibits THF-independent aldolase activity toward beta-hydroxyamino acids, producing glycine and aldehydes, via a retro-aldol mechanism. Thus, is able to catalyze the cleavage of L-allo-threonine.
  Evidence for the pathway: by sequence model
